MNXR166749: reaction in the MetaNetX namespace

Reaction: geranylgeranyl diphosphate = (13E)-labda-7,13-dien-15-yl diphosphate
Mass and charge balanced.

The same reaction in each source database:
- Rhea 32071: geranylgeranyl diphosphate = (13E)-labda-7,13-dien-15-yl diphosphate
